Phospholipid metabolism in Deinococcus radiodurans (strain ATCC 13939 / DSM 20539 / JCM 16871 / CCUG 27074 / LMG 4051 / NBRC 15346 / NCIMB 9279 / VKM B-1422 / R1)

Class: Lipid metabolism

Member: Phosphate acyltransferase, gene plsX (DR_1996), UniProt Q46578, EC 2.3.1.274
  a fatty acyl-[ACP] + phosphate = an acyl phosphate + holo-[ACP] [RHEA:42292]
  Location: Cytoplasm
  Evidence for the pathway: by sequence model
Member: Glycerol-3-phosphate acyltransferase 1, gene plsY1 (DR_2021), UniProt Q9RSV1, EC 2.3.1.275
  an acyl phosphate + sn-glycerol 3-phosphate = a 1-acyl-sn-glycero-3-phosphate + phosphate [RHEA:34075]
  Location: Cell membrane; Multi-pass membrane protein
  Function: Catalyzes the transfer of an acyl group from acyl-phosphate (acyl-PO(4)) to glycerol-3-phosphate (G3P) to form lysophosphatidic acid (LPA). This enzyme utilizes acyl-phosphate as fatty acyl donor, but not acyl-CoA or acyl-ACP.
  Evidence for the pathway: by sequence model
Member: Glycerol-3-phosphate acyltransferase 2, gene plsY2 (DR_2270), UniProt Q9RS57, EC 2.3.1.275
  an acyl phosphate + sn-glycerol 3-phosphate = a 1-acyl-sn-glycero-3-phosphate + phosphate [RHEA:34075]
  Location: Cell membrane; Multi-pass membrane protein
  Function: Catalyzes the transfer of an acyl group from acyl-phosphate (acyl-PO(4)) to glycerol-3-phosphate (G3P) to form lysophosphatidic acid (LPA). This enzyme utilizes acyl-phosphate as fatty acyl donor, but not acyl-CoA or acyl-ACP.
  Evidence for the pathway: by sequence model
